CLK3 (Homo sapiens): relations recorded in HumanCyc
Pathway Commons derived these pairs by rule from the database's reactions. Any PMIDs belong to those reactions, and may not test the pair.

CLK3 catalyses a step that follows the step catalysed by OGA [PMID 11788610].
CLK3 controls consumption of Protein serine.